Relations of Homo sapiens QSER1 in Comparative Toxicogenomics Database, through Pathway Commons
Gene-to-gene relations here were derived automatically, often by joining two papers through a shared chemical. They need not mean that one gene acts on the other.

QSER1 has its state changed by OGA.
QSER1 is affected by 17beta-estradiol [PMID 23019147, 31614463]; 17beta-hydroxy-5alpha-androstan-3-one [PMID 29581250]; Delta(9)-tetrahydrocannabinol [PMID 16597638]; Enterolactone [PMID 19167446]; FR900359 [PMID 37730182]; N(alpha)-methyl-L-tryptophan [PMID 31054353]; aristolochic acid A [PMID 33212167]; benzo[a]pyrene [PMID 27901495]; benzo[a]pyrene diol epoxide I [PMID 19150397, 20018196]; bisphenol A [PMID 25047013]; caffeine [PMID 35688186]; coumarin [PMID 35688186]; coumestrol [PMID 19167446]; doxorubicin [PMID 29803840]; enzyme inhibitor [PMID 23301498]; formaldehyde [PMID 23649840]; glycidyl methacrylate [PMID 36641056]; nickel atom [PMID 25583101]; paracetamol [PMID 21420995, 33387578]; trichostatin A [PMID 24935251, 28542535]; valproic acid [PMID 23179753, 24935251, 25979313, 27188386, 28001369]; vorinostat [PMID 27188386].